Organism: Bos taurus
Type: enzyme
EC: 6.1.1.11
General function: Translation, ribosomal structure and biogenesis
Specific function: Catalyzes the attachment of serine to tRNA(Ser) in a two-step reaction: serine is first activated by ATP to form Ser-AMP and then transferred to the acceptor end of tRNA(Ser). Is probably also able to aminoacylate tRNA(Sec) with serine, to form the misacylated tRNA L-seryl-tRNA(Sec), which will be further converted into selenocysteinyl-tRNA(Sec). In the nucleus, binds to the VEGFA core promoter and prevents MYC binding and transcriptional activation by MYC. Recruits SIRT2 to the VEGFA promoter, promoting deacetylation of histone H4 at 'Lys-16' (H4K16). Thereby, inhibits the production of VEGFA and sprouting angiogenesis mediated by VEGFA.

Associated metabolites:
L-Serine

Pathways:
Aminoacyl-tRNA biosynthesis; Glycine and Serine Metabolism (SMP0087245); L-seryl-tRNA(Sec) from L-serine and tRNA(Sec): step 1/1; Protein Synthesis: Serine (SMP0119409); Selenocysteinyl-tRNA(Sec) biosynthesis

Protein: Seryl-tRNA synthetase, cytoplasmic (gene SARS, UniProt Q9GMB8, BMDBP00086)